Organism: Salmonella gallinarum (strain 287/91 / NCTC 13346)

Member: Anhydro-N-acetylmuramic acid kinase, gene anmK (SG1672), UniProt B5RAL3, EC 2.7.1.170
  1,6-anhydro-N-acetyl-beta-muramate + ATP + H2O = N-acetyl-D-muramate 6-phosphate + ADP + H(+) [RHEA:24952]
  Function: Catalyzes the specific phosphorylation of 1,6-anhydro-N-acetylmuramic acid (anhMurNAc) with the simultaneous cleavage of the 1,6-anhydro ring, generating MurNAc-6-P. Is required for the utilization of anhMurNAc either imported from the medium or derived from its own cell wall murein, and thus plays a role in cell wall recycling.
  Evidence for the pathway: by sequence model
Member: N-acetylmuramic acid 6-phosphate etherase, gene murQ (SG2608), UniProt B5RD39, EC 4.2.1.126
  N-acetyl-D-muramate 6-phosphate + H2O = N-acetyl-D-glucosamine 6-phosphate + (R)-lactate [RHEA:26410]
  Evidence for the pathway: by sequence model
Member: N-acetyl-D-glucosamine kinase, gene nagK (SG1901), UniProt B5RB82, EC 2.7.1.59
  N-acetyl-D-glucosamine + ATP = N-acetyl-D-glucosamine 6-phosphate + ADP + H(+) [RHEA:17417]
  Evidence for the pathway: by sequence model
Member: Beta-hexosaminidase, gene nagZ (SG1913), UniProt B5RB93, EC 3.2.1.52
  Hydrolysis of terminal non-reducing N-acetyl-D-hexosamine residues in N-acetyl-beta-D-hexosaminides.
  Location: Cytoplasm
  Function: Plays a role in peptidoglycan recycling by cleaving the terminal beta-1,4-linked N-acetylglucosamine (GlcNAc) from peptide-linked peptidoglycan fragments, giving rise to free GlcNAc, anhydro-N-acetylmuramic acid and anhydro-N-acetylmuramic acid-linked peptides.
  Evidence for the pathway: by sequence model

Pathway: peptidoglycan recycling (cell wall biogenesis) in Salmonella gallinarum (strain 287/91 / NCTC 13346).
